Organism: Homo sapiens
EC: 1.1.1.-
Location: Nucleus; Cytoplasm
General function: Involved in oxidoreductase activity, acting on the CH-OH group of donors, NAD or NADP as acceptor
Specific function: Involved in controlling the equilibrium between tubular and stacked structures in the Golgi complex. Functions in brown adipose tissue (BAT) differentiation. Corepressor targeting diverse transcription regulators such as GLIS2. Has dehydrogenase activity
Domains: 2-Hacid_dh (PF00389), 2-Hacid_dh_C (PF02826)

Associated metabolites
NAD

Gene Ontology
Function: oxidoreductase activity, acting on the ch-oh group of donors, nad or nadp as acceptor; binding; nucleotide binding; oxidoreductase activity; oxidoreductase activity, acting on ch-oh group of donors; nad or nadh binding; cofactor binding; catalytic activity
Process: metabolic process

References
PMID 15815621, PMID 15489334, PMID 11568182, PMID 17525332, PMID 16702210, PMID 7479821, PMID 9858600, PMID 8440238, PMID 11462050, PMID 11509661, PMID 12372828, PMID 12679040, PMID 14567915, PMID 15542832, PMID 15060175, PMID 16061479, PMID 15897867, PMID 16609867, PMID 19103759, PMID 12419229

Protein: C-terminal-binding protein 1 (gene CTBP1, UniProt Q13363, HMDBP02216, locus 4p16); also called CtBP1